MNXR134822: LIPO4S24_BS

Reaction: 2400 CMP (MNXM1103302) + lipo4-24_BS (MNXM19089) = d12dg_BS (MNXM5117) + 2400 CDP-glycerol (MNXM740148)
Not balanced or not checked.
Compounds:
- CMP (MNXM1103302; chebi:60377), C9H12N3O8P, charge -2, SMILES NC1=NC(=O)N([C@@H]2O[C@H](COP(=O)([O-])[O-])[C@@H](O)[C@H]2O)C=C1
- lipo4-24_BS (MNXM19089; seedM:cpd11448)
- d12dg_BS (MNXM5117; seedM:cpd11428)
- CDP-glycerol (MNXM740148; chebi:58311), C12H19N3O13P2, charge -2, SMILES NC1=NC(=O)N([C@@H]2O[C@H](COP(=O)([O-])OP(=O)([O-])OC[C@H](O)CO)[C@@H](O)[C@H]2O)C=C1

The same reaction in each source database:
- ModelSEED rxn05257 (LIPO4S24_BS; lipoteichoic acid synthesis (n=24), linked, unsubstituted): 2400 CDPglycerol + d12dg_BS = 2400 CMP + 2400 H+ + lipo4-24_BS
